Pathway figure: IQGAP1 Scaffolding of PI3K Pathway Components at Plasma Membrane and Endomembrane
Paper: Phosphoinositide Spatially Free AKT/PKB Activation to all Membrane Compartments. Narendra Thapa, et al. Adv Biol Regul. ;72:1-6. PMC6529224, F2

Caption: Multi-scaffolding molecule IQGAP1 assembles PI4K, PIP5KIα and PI3K at functional proximity for streamlining PI3,4,5P3synthesis from PI and AKT/PKB activation. IQGAP1 scaffolding of PI3K pathway components has potential to occur at any cellular membrane including plasma membrane and endomembrane compartments. This introduces novel concept and mechanism in activation of AKT/PKB. RTK, receptor tyrosine kinase; GPCR, G-protein coupled receptor; Int., integrins; PM, plasma membrane.
